Caption: KEGG pathway enrichment analysis: (a) enriched KEGG pathways in female group; (b) enriched KEGG pathways in male group. Nodes are genes and edges represent pathways. Up-regulated genes are represented as rectangles and down-regulated genes are represented as hexagons.
Paper: Genome-Wide Transcriptome and Metabolome Analyses Provide Novel Insights and Suggest a Sex-Specific Response to Heat Stress in Pigs. Krishnamoorthy Srikanth, et al. Genes (Basel). 2020 May;11(5):540. PMC7291089, F3
Pathway figure: KEGG pathway enrichment analysis: (a) enriched KEGG pathways in female group; (b) enriched KEGG pathways in male group
